8-methyl-decanoyl-ACP (cpd11507) in ModelSEED biochemistry

formula C22H41N2O8PRS, charge -1, mass 525.0

Formed in:
- NADPH + H+ + 8-methyl-trans-dec-2-enoyl-ACP <=> NADP + 8-methyl-decanoyl-ACP (rxn05370, EC 1.3.1.0)
- NADH + H+ + 8-methyl-trans-dec-2-enoyl-ACP <=> NAD + 8-methyl-decanoyl-ACP (rxn05435, EC 1.3.1.0)
Consumed in:
- Malonyl-acyl-carrierprotein- + 8-methyl-decanoyl-ACP <=> CO2 + ACP + 10-methyl-3-oxo-dodecanoyl-ACP (rxn05371, EC 2.3.1.0)